Gpc1
Organism: Mus musculus
Protein name: Glypican-1

Ligands in cell-cell communication lists:
- Slit1 (Slit homolog 1 protein): listed by Baccin 2020, Cain 2020, CellTalkDB, ConnectomeDB2025, LIANA mouse consensus, NicheNet v1, OmniPath ligrecextra, Skelly 2018; inferred from the human pair; stimulation; secreted ligand; curators' verdict: not expressed; PMID 10364234, 16713569
- App (Amyloid-beta precursor protein): listed by Baccin 2020, Cain 2020, ConnectomeDB2025, LIANA mouse consensus, NicheNet v1, OmniPath ligrecextra, Skelly 2018; inferred from the human pair; predicted; membrane ligand; curators' verdict: incorrect; PMID 15084524
- Col18a1 (Collagen alpha-1(XVIII) chain): listed by Baccin 2020, Cain 2020, CellTalkDB, ConnectomeDB2025, LIANA mouse consensus, NicheNet v1, Skelly 2018; inferred from the human pair; ecm ligand; curators' verdict: correct; PMID 11336704, 11336700
- Vegfa (Vascular endothelial growth factor A, long form): listed by Baccin 2020, Cain 2020, CellTalkDB, ConnectomeDB2025, LIANA mouse consensus, NicheNet v1, Skelly 2018; inferred from the human pair; predicted; Cytokine; ecm ligand; curators' verdict: incorrect; PMID 10196157
- Slit2 (Slit homolog 2 protein): listed by Baccin 2020, Cain 2020, ConnectomeDB2025, LIANA mouse consensus, NicheNet v1, Skelly 2018; inferred from the human pair; secreted ligand; curators' verdict: correct; PMID 10364234, 11375980
- Lama1 (Laminin subunit alpha-1): listed by Cain 2020, LIANA mouse consensus, NicheNet v1, OmniPath ligrecextra, Skelly 2018; predicted; PMID 32196115
- Cripto (Teratocarcinoma-derived growth factor): listed by Cain 2020, ConnectomeDB2025, OmniPath ligrecextra, Skelly 2018; inferred from the human pair; PMID 12649175, 19013461
- Serpinc1 (Antithrombin-III): listed by Cain 2020, LIANA mouse consensus, OmniPath ligrecextra, Skelly 2018; PMID 32196115
- Nrg1 (Pro-neuregulin-1, membrane-bound isoform): listed by Cain 2020, NicheNet v1, Skelly 2018; predicted
- Shh (Sonic hedgehog protein): listed by CellTalkDB, ConnectomeDB2025, LIANA mouse consensus; inferred from the human pair; PMID 23931997
- Tdgf1: listed by CellTalkDB, LIANA mouse consensus, NicheNet v1; predicted; PMID 12649175
- A0A140LIG9: listed by OmniPath ligrecextra; PMID 32196115
- Apob (Apolipoprotein B-100): listed by NicheNet v1; predicted
- Apoe (Apolipoprotein E): listed by NicheNet v1; predicted
- Bmp2 (Bone morphogenetic protein 2): listed by LIANA mouse consensus
- D3Z556: listed by OmniPath ligrecextra; stimulation; PMID 11336704
- Fgf1 (Fibroblast growth factor 1): listed by NicheNet v1; predicted
- Fgf2 (Fibroblast growth factor 2): listed by NicheNet v1; predicted
- Ihh (Indian hedgehog protein): listed by CellTalkDB; PMID 30193893
- Lrrtm4 (Leucine-rich repeat transmembrane neuronal protein 4): listed by ConnectomeDB2025; inferred from the human pair; PMID 23911103
- Pecam1 (Platelet endothelial cell adhesion molecule): listed by NicheNet v1; predicted